Reaction: CO2 + Cis-tetradec-7-enoyl-[acyl-carrier protein] (n-C14:1) + NADP(+) + acyl carrier protein + H2O = Dodecanoyl-[acyl-carrier protein] + carboxyacetyl-[acyl-carrier protein] + NADPH
Not balanced or not checked.
Compounds:
- CO2 (MNXM13; chebi:16526), CO2, charge 0, SMILES O=C=O
- Cis-tetradec-7-enoyl-[acyl-carrier protein] (n-C14:1) (MNXM162426; biggM:tdeACP), C14H25OS*, charge 0, SMILES [*]SC(=O)CCCCCCC/C=C/CCCC
- NADP(+) (MNXM5; chebi:58349), C21H25N7O17P3, charge -3, SMILES NC(=O)C1=CC=C[N+]([C@@H]2O[C@H](COP(=O)([O-])OP(=O)([O-])OC[C@H]3O[C@@H](N4C=NC5=C4N=CN=C5N)[C@H](OP(=O)([O-])[O-])[C@@H]3O)[C@@H](O)[C@H]2O)=C1
- acyl carrier protein (named as in the source reaction)
- H2O (WATER; mnx:WATER), H2O, charge 0, SMILES [H]O[H]
- Dodecanoyl-[acyl-carrier protein] (MNXM726234; keggC:C05223), C12H23OS*, charge 0, SMILES [*]SC(=O)CCCCCCCCCCC
- carboxyacetyl-[acyl-carrier protein] (MNXM731937; chebi:17330), C3H3O3S*, charge 0, SMILES [*]SC(=O)CC(=O)O
- NADPH (MNXM738702; chebi:57783), C21H26N7O17P3, charge -4, SMILES NC(=O)C1=CN([C@@H]2O[C@H](COP(=O)([O-])OP(=O)([O-])OC[C@H]3O[C@@H](N4C=NC5=C4N=CN=C5N)[C@H](OP(=O)([O-])[O-])[C@@H]3O)[C@@H](O)[C@H]2O)C=CC1

The same reaction in each source database:
- BiGG: Acyl carrier protein + CO2 CO2 + H2O H2O + Nicotinamide adenine dinucleotide phosphate + Cis-tetradec-7-enoyl-[acyl-carrier protein] (n-C14:1) = Dodecanoyl-ACP (n-C12:0ACP) + 2 H+ + Malonyl-[acyl-carrier protein] + Nicotinamide adenine dinucleotide phosphate - reduced

Names: Fatty acid biosynthesis (n-C14:1)

Source identifiers: BiGG FASC141ACP
MetaNetX MNXR99417
